EC 3.2.2.29: thymine-DNA glycosylase (BRENDA) (part 1 of 3)
Reaction: Hydrolyses mismatched double-stranded DNA and polynucleotides, releasing free thymine.
Class: Hydrolases > Glycosylases > Hydrolysing N-glycosyl compounds
Synonyms: G/T glycosylase, G:T mismatch-specific thymine DNA-glycosylase, hsTDG, hTDG, mismatch-specific thymine-DNA glycosylase, mismatch-specific thymine-DNA N-glycosylase, More, Pa-MIG, T/U mismatch DNA glycosylase, T:G mismatch-specific thymidine-DNA glycosylase, TDG, Thd1p, thymine DNA glycosylase, thymine DNA-glycosylase, thymine-DNA glycosylase, uracil/thymine DNA glycosylase

Protein:
- Homo sapiens, Mus musculus, Aeropyrum pernix [Kim 2008, Zhou 2008, Yoon 2003, Li 2007, Niederreither 1998, Neddermann 1994, Li 2010, Aziz 2009, Mohan 2010, Visnes 2009, Liu 2010, da Costa 2012, Chen 2013, Goto 2014, Xu 2014, Ma 2015, van de Klundert 2012, Bai 2019, Wang 2017, Mancuso 2019]
- PAE3199 (Q9P9L6); Pyrobaculum aerophilum [Yang 2000]
- TDG (Q13569); Homo sapiens [Neddermann 1996, Hang 2007, Cortazar 2007, Bennett 2006, Neddermann 1993, Waters 1998, Morgan 2007, Baba 2006, Mohan 2007, Waters 2000, Baba 2005, Hardeland 2003, Kunz 2009, Maiti 2008, Saparbaev 1998, Maiti 2009, Hashimoto 2013, Zhang 2012, Hashimoto 2012, Pidugu 2016, Henry 2016, Kanaan 2018, Kanaan 2015, Naydenova 2019, Malik 2015]
- TDG (Q13569); further papers [Coey 2016, Coey 2018]
- TDG (Q13569) (recombinant); Homo sapiens [Sibghat-Ullah; Gallinari 1996, Abu 2003]
- Tdg (Q9V4D8); Drosophila melanogaster [Hardeland 2003]

Natural substrates and products:
- DNA methyltransferase Dnmt3a interacts with TDG. Both the PWWP domain and the catalytic domain of Dnmt3a are able to mediate the interaction with TDG at its N-terminus. The interaction affects the enzymatic activity of both proteins: Dnmt3a positively regulates the glycosylase activity of TDG, while TDG inhibits the methylation activity of Dnmt3a in vitro. Mechanistic link between DNA repair and remethylation at sites affected by methylcytosine deamination; Mus musculus [Li 2007]
- TDG can inhibit expression of smooth muscle-specific genes, at least in part, through disrupting serum response factor/myocardin interactions. The glycosylase activity of TDG is not required for its inhibitory effects on myocardin function. Role for the repair enzyme TDG as a repressor of smooth muscle differentiation via competing with serum response factor for binding to myocardin; Mus musculus [Zhou 2008]
- TDG has a strong preference for uracil over thymine. TDG is an intriguing protein that, similar to SMUG1, has a low turnover number and strong binding to AP sites. The binding of the glycosylase to the AP site inhibits cleavage by the downstream AP endonuclease; Mus musculus, Homo sapiens [Visnes 2009]
- TDG performs DNA processing of G:T mispairs; Mus musculus [Mohan 2010]
- TDG promotes genomic integrity by excising thymine from mutagenic G:T mismatches arising by deamination of 5-methylcytosine, and follow-on base excision repair enzymes restore a G:C pair. TDG cleaves the N-glycosylic bond of dT and some other nucleotides, including 5-substituted 2'-deoxyuridine analogues, once they are flipped from the helix into its active site. All of the DNA glycosylases employ nucleotide flipping to extrude the target nucleotide from the helix and gain access to the damaged base and the scissile N-glycosylic bond; Homo sapiens [Maiti 2009]
- inactivation of TDG significantly increases resistance of human cancer cells towards 5-fluorouracil. Excision of DNA-incorporated 5-fluorouracil by TDG generates persistent DNA strand breaks, delays S-phase progression, and activates DNA damage signaling. The repair of 5-fluorouracilĀinduced DNA strand breaks is more efficient in the absence of TDG. Excision of 5-fluorouracil by TDG (but not by uracil DNA glycosylases (UNG2 and SMUG1)) prevents efficient downstream processing of the repair intermediate, thereby mediating DNA-directed cytotoxicity; Homo sapiens [Kunz 2009]
- thymine DNA glycosylase and methyl binding domain protein 4 act on G:IU, i.e. iododeoxyuridine, but not A:IU, mispairs and are functionally complementary to each other; Homo sapiens [Aziz 2009]
- uncertainty about the biological function of TDG. TDG is a DNA glycosylase involved in the repair of damaged DNA bases. Judged from its interactions with other proteins, it is a co-regulator of gene expression; Homo sapiens [Cortazar 2007]
- 3,N4-ethenocytosine-mismatched double-stranded DNA + H2O -> 3,N4-ethenocytosine + double-stranded DNA with abasic site (3,N4-ethenocytosine is recognized and efficiently excised by hTDG. The enzyme may be responsible for the repair of this mutagenic lesion in vivo and be important contributors to genetic stability); Homo sapiens [Saparbaev 1998]
- 5-bromouracil-mismatched double-stranded DNA + H2O -> 5-bromouracil + double-stranded DNA with abasic site (potential role played by human TDG in the cytotoxic effects of 5-chlorouracil and 5-bromouracil incorporation into DNA, which can occur under inflammatory conditions); Homo sapiens [Morgan 2007]
- 5-carboxylcytosine mismatched double-stranded DNA + H2O -> 5-carboxylcytosine + double-stranded DNA with abasic site; Homo sapiens [Hashimoto 2013]
- 5-carboxylcytosine-mismatched double-stranded DNA + H2O -> 5-carboxylcytosine + double-stranded DNA with abasic site; Homo sapiens [Zhang 2012, Hashimoto 2012, Kanaan 2015, Malik 2015, Coey 2016, Coey 2018]
- 5-chlorouracil-mismatched double-stranded DNA + H2O -> 5-chlorouracil + double-stranded DNA with abasic site (potential role played by human TDG in the cytotoxic effects of 5-chlorouracil and 5-bromouracil incorporation into DNA, which can occur under inflammatory conditions); Homo sapiens [Morgan 2007]
- 5-formylcytosine-mismatched double-stranded DNA + H2O -> 5-formylcytosine + double-stranded DNA with abasic site; Homo sapiens [Hashimoto 2012, Kanaan 2015, Malik 2015, Coey 2016, Coey 2018]
- 5-hydroxymethyluracil-mismatched double-stranded DNA + H2O -> 5-hydroxymethyluracil + double-stranded DNA with abasic site; Homo sapiens [Hashimoto 2012]
- 5-hydroxymethyluridine-mismatched double-stranded DNA + H2O -> 5-hydroxymethyluridine + double-stranded DNA with abasic site; Homo sapiens [Kanaan 2015]
- double-stranded DNA + H2O -> ? (thymine-DNA glycosylase has a strong sequence preference for CpG sites in the excision of both thymine and ethenocytosine. This suggests a main role of thymine-DNA glycosylase in vivo is the removal of thymine produced by deamination of 5-methylcytosine at CpG sites); Homo sapiens [Abu 2003]
- thymine glycol-mismatched double-stranded DNA + H2O -> thymine glycol + double-stranded DNA with abasic site (oligonucleotides with thymine glycol incorporated into different sequence contexts and paired with adenine or guanine. TDG and methyl-CpG-binding protein 4 can remove thymine glycol when present opposite guanine but not when paired with adenine. The efficiency of these enzymes for removal of thymine glycol is about half of that for removal of thymine in the same sequence context. The two proteins may have evolved to act specifically on DNA mismatches produced by deamination and by oxidation-coupled deamination of 5-methylcytosine. This repair pathway contributes to mutation avoidance at methylated CpG dinucleotides); Homo sapiens [Yoon 2003]
- thymine-guanine mismatched double-stranded DNA + H2O -> thymine + double-stranded DNA with abasic site; Homo sapiens [Bai 2019]
- thymine-guanine-mismatched double-stranded DNA + H2O -> thymine + double-stranded DNA with abasic site; Homo sapiens [Kanaan 2018]
- thymine-mismatched double-stranded DNA + H2O -> thymine + double-stranded DNA with abasic site; Homo sapiens, Mus musculus [Neddermann 1994, da Costa 2012, Chen 2013, Hashimoto 2013, Xu 2014, Ma 2015, Zhang 2012, Hashimoto 2012, Pidugu 2016, Henry 2016, Wang 2017, Kanaan 2015, Naydenova 2019, Malik 2015, Coey 2016, Coey 2018, Mancuso 2019]
- thymine-mismatched double-stranded DNA + H2O -> thymine + double-stranded DNA with abasic site (DNA repair enzyme which corrects G/T mismatches that result from the hydrolytic deamination of 5-methyl cytosines); Mus musculus [Niederreither 1998]
- thymine-mismatched double-stranded DNA + H2O -> thymine + double-stranded DNA with abasic site (about 23% of mutations in hereditary human diseases and 24% of mutations in p53 in human cancers are G to A transitions at sites of cytosine methylation suggesting that these sites are either foci for DNA damage, or foci for damage that is poorly repaired. Thymine produced at these sites by the hydrolytic deamination of 5-methylcytosine is removed by thymine-DNA glycosylase. Thymine-DNA glycosylase also removes 3,N4-ethenocytosine and uracil from DNA. The action of this enzyme is limited by its very low kcat and by tight binding to the apurinic site produced when the thymine is removed. These properties of the enzyme suggest that the inefficiency of the base excision repair pathway that it initiates may be the underlying cause of the prevalence of these mutations); Homo sapiens [Waters 2000]
- thymine-mismatched double-stranded DNA + H2O -> thymine + double-stranded DNA with abasic site (oligonucleotides with thymine glycol incorporated into different sequence contexts and paired with adenine or guanine. TDG and methyl-CpG-binding protein 4 can remove thymine glycol when present opposite guanine but not when paired with adenine. The efficiency of these enzymes for removal of thymine glycol is about half of that for removal of thymine in the same sequence context. The two proteins may have evolved to act specifically on DNA mismatches produced by deamination and by oxidation-coupled deamination of 5-methylcytosine. This repair pathway contributes to mutation avoidance at methylated CpG dinucleotides); Homo sapiens [Yoon 2003]
- thymine-mismatched double-stranded DNA + H2O -> thymine + double-stranded DNA with abasic site (the enzyme initiates the repair process by excising the mispaired thymine from the heteroduplex to generate an apyrimidinic site); Homo sapiens [Neddermann 1993]
- thymine-mismatched double-stranded DNA + H2O -> thymine + double-stranded DNA with abasic site (the human enzyme excises thymine and uracil from G-T and G-U mismatches, respectively, and is therefore proposed to play a central role in the cellular defense against genetic mutation through spontaneous deamination of 5-methylcytosine and cytosine); Homo sapiens [Hardeland 2003]
- uracil-mismatched double-stranded DNA + H2O -> uracil + double-stranded DNA with abasic site; Drosophila melanogaster, Homo sapiens [Hardeland 2003, Hashimoto 2012, Coey 2016]
- uracil-mismatched double-stranded DNA + H2O -> uracil + double-stranded DNA with abasic site (biological role in vivo may also include the correction of a subset of G/U mispairs inefficiently removed by the more abundant ubiquitous uracil glycosylases); Homo sapiens [Neddermann 1994]
- uracil-mismatched double-stranded DNA + H2O -> uracil + double-stranded DNA with abasic site (the human enzyme excises thymine and uracil from G-T and G-U mismatches, respectively, and is therefore proposed to play a central role in the cellular defense against genetic mutation through spontaneous deamination of 5-methylcytosine and cytosine); Homo sapiens [Hardeland 2003]
- uracil-mismatched double-stranded DNA + H2O -> uracil + double-stranded DNA with abasic site (thymine DNA glycosylase may play a backup role to the more efficient general uracil DNA glycosylase); Homo sapiens [Waters 1998]
- uridine-mismatched double-stranded DNA + H2O -> uridine + double-stranded DNA with abasic site; Homo sapiens [Kanaan 2015]

Substrates and products:
- DNA repair enzyme specific for G/T mismatches. TDG acts as a transcriptional coactivator, modulates the biological function of p53 family proteins without member specificity; Homo sapiens [Kim 2008]
- IUdR is a thymidine analogue which has been used in the clinic as a radiosensitizer. Following active cell membrane transport, IUdR is sequentially phosphorylated to IdUTP which competes with thymidine, TdR, for DNA incorporation. G:IU mispair is a substrate for thymidine DNA glycosylase; Homo sapiens [Aziz 2009]
- TDG cleaves the N-glycosylic bond of dT and some other nucleotides, including 5-substituted 2'-deoxyuridine analogues, once they are flipped from the helix into its active site. Residue Asn140, in motif 138GINPG142, is implicated in the chemical step, does not contribute substantially to substrate binding, and residue Arg275 in nucleotide flipping, Arg275 penetrates the DNA minor groove, filling the void created by nucleotide flipping, active site structure, overview. DNA glycosylases employ nucleotide flipping to extrude the target nucleotide from the helix and gain access to the damaged base and the scissile N-glycosylic bond. The enzyme can also remove 5-halogenated uracils, 5-fluorouracil, 5-chlorouracil, 5-bromouracil, and 5-iodouracil, many other 5-substituted uracils, N4-ethenocytosine, hypoxanthine, and other damaged bases, but not with substrate analogueG:2'-deoxy-2'-fluoroarabinouridine, substrate binding structure and kinetics, overview; Homo sapiens [Maiti 2009]
- TDG has a strong preference for uracil over thymine, it also has a strong preference for U:G mismatches; Mus musculus, Homo sapiens [Visnes 2009]
- TDG interacts with, but also is modified by SUMO-1 and SUMO-3, SUMOylation enhances G-U processing while abolishing G-T processing, mechanism, overview. SUMO modification in the C-terminus converts TDG to an enzyme with Mug-like properties, as does the deletion of the N-terminus, overview; Homo sapiens [Cortazar 2007]
- TDG performs DNA processing of G:T mispairs, base excision from oligonucleotides containing a single G:U or G:T mispair; Mus musculus [Mohan 2010]
- excision of T:G mismatches in oligonucleotide substrates. Aeropyrum pernix TDG also has a relatively weak DNA glycosylase activity on uracil base, with the following descending order: U/C - U/G = U/T = U/U = U/I = U/AP = U/- - U/A. Additional mismatch located at 3' of T/G have less inhibitory effect on the thymine removal than that located at 5' of T/G. Two additional mismatches located at each side of T/G completely inhibit the excision of thymine; Aeropyrum pernix [Liu 2010]
- human TDG removes the substrate pyrimidines 5-fluorouracil, 5-hydroxymethyluracil, 5-bromouracil, epsilonC and thymine paired with guanine with high relative efficiencies, substrate spectrum and substrate binding structure, overview; Homo sapiens [Hardeland 2003]
- the enzyme has negligible affinity for isolated nucleobases; Homo sapiens [Malik 2015]
- the enzyme removes thymine from mutagenic G-T mispairs caused by 5-methylcytosine deamination and other lesions including uracil and 5-hydroxymethyluracil. In DNA demethylation, the enzyme excises 5-formylcytosine and 5-carboxylcytosine; Homo sapiens [Malik 2015]
- the enzyme repairs a G:T mismatch to G:C, development of a spectrometric assay system for specific and quantitative measurement of intracellular DNA glycosylase activity, overview; Mus musculus [Li 2010]
- the enzyme shows a broad and species-specific substrate spectrum, substrate binding structure, overview. The common most efficiently processed substrates of all are uracil and 3,N4-ethenocytosine opposite guanine and 5-fluorouracil in any double-stranded DNA context, the enzyme is able to hydrolyze a non-damaged 5'-methylcytosine opposite G, and the double strand and mismatch dependency of the enzymes varies with the substrate; Drosophila melanogaster [Hardeland 2003]
- 3,N4-ethenocytosine-mismatched double-stranded DNA + H2O -> 3,N4-ethenocytosine + double-stranded DNA with abasic site; Homo sapiens, Drosophila melanogaster [Bennett 2006, Hardeland 2003]
- 3,N4-ethenocytosine-mismatched double-stranded DNA + H2O -> 3,N4-ethenocytosine + double-stranded DNA with abasic site (3,N4-ethenocytosine is recognized and efficiently excised from the 3,N4-ethenocytosine/G duplex oligonucleotide, when this residue is situated opposite to G. 26.5% of the activity measured with 3,N4-ethenocytosine mismatches is observed with 3,N4-ethenocytosine/A mismatches, 71% with 3,N4-ethenocytosine/A mismatches); Homo sapiens [Saparbaev 1998]
- 3,N4-ethenocytosine-mismatched double-stranded DNA + H2O -> 3,N4-ethenocytosine + double-stranded DNA with abasic site (ethenocytosine base-paired with guanine within a CpG site (i.e. CpG-ethenocytosine-DNA) is by far the best substrate. The next best substrates are DNA duplexes containing TpG/ethenocytosine, GpG/ethenocytosine, and CpG/T. The worst substrates are DNA duplexes containing ApG/ethenocytosine and TpG/T. DNA containing ethenocytosine is bound much more tightly than DNA containing a G/T mismatch); Homo sapiens [Abu 2003]
- 3,N4-ethenocytosine-mismatched double-stranded DNA + H2O -> 3,N4-ethenocytosine + double-stranded DNA with abasic site (removes 3,N4-ethenocytosine from G/3,N4-ethenocytosine and A/3,N4-ethenocytosine mismatches); Homo sapiens [Cortazar 2007]
- 5-bromocytosine-mismatched double-stranded DNA + H2O -> 5-bromouracil + double-stranded DNA with abasic site (hTDG readily excises cytosine analogues with improved leaving ability, including 5-fluorocytosine, 5-bromocytosine, and 5-hydroxycytosine, indicating that cytosine has access to the active site. hTDG specificity depends on N-glycosidic bond stability, and the discrimination against cytosine is due largely to its very poor leaving ability rather than its exclusion from the active site); Homo sapiens [Bennett 2006]
- 5-bromouracil-mismatched double-stranded DNA + H2O -> 5-bromouracil + double-stranded DNA with abasic site (in addition to uracil and thymine, the protein can also remove 5-bromouracil from mispairs with guanine); Homo sapiens [Neddermann 1994]
- 5-bromouracil-mismatched double-stranded DNA + H2O -> 5-bromouracil + double-stranded DNA with abasic site (paired with guanine); Homo sapiens [Hardeland 2003]
- 5-bromouracil-mismatched double-stranded DNA + H2O -> 5-bromouracil + double-stranded DNA with abasic site (removes 5-bromouracil from G/5-bromouracil mismatches); Homo sapiens [Cortazar 2007]
- 5-carboxylcytosine mismatched double-stranded DNA + H2O -> 5-carboxylcytosine + double-stranded DNA with abasic site; Homo sapiens [Pidugu 2016]
- 5-chlorouracil-mismatched double-stranded DNA + H2O -> 5-chlorouracil + double-stranded DNA with abasic site (hTDG removes 5-chlorouracil 572fold faster than thymine); Homo sapiens [Bennett 2006]
- 5-chlorouracil-mismatched double-stranded DNA + H2O -> 5-chlorouracil + double-stranded DNA with abasic site (removes a variety of damaged bases (X) with a preference for lesions in a CpG/X context. The maximal activity for G/X substrates depends significantly on the 5' base pair. The maximal activity decreases by 6fold, 11fold, and 82fold for TpG/5-chlorouracil, GpG/5-chlorouracil, and ApG/5-chlorouracil, respectively, as compared with CpG/5-chlorouracil. Human TDG activity is reduced 102.3104.3fold for A/X relative to G/X pairs and reduced further for A/X pairs with a 5' pair other than C/G. The effect of altering the 5' pair and/or the opposing base (G/X versus A/X) is greater for substrates that are larger (bromodeoxyuridine, dT) or have a more stable N-glycosidic bond (such as dT). The largest CpG context effects are observed for the excision of thymine); Homo sapiens [Morgan 2007]
- 5-fluorocytosine-mismatched double-stranded DNA + H2O -> 5-fluorocytosine + double-stranded DNA with abasic site (hTDG readily excises cytosine analogues with improved leaving ability, including 5-fluorocytosine, 5-bromocytosine, and 5-hydroxycytosine, indicating that cytosine has access to the active site. hTDG specificity depends on N-glycosidic bond stability, and the discrimination against cytosine is due largely to its very poor leaving ability rather than its exclusion from the active site); Homo sapiens [Bennett 2006]
- 5-fluorouracil-mismatched double-stranded DNA + H2O -> 5-fluorouracil + double-stranded DNA with abasic site; Drosophila melanogaster [Hardeland 2003]
- 5-fluorouracil-mismatched double-stranded DNA + H2O -> 5-fluorouracil + double-stranded DNA with abasic site (hTDG removes 5-fluorouracil 78fold faster than uracil); Homo sapiens [Bennett 2006]
- 5-fluorouracil-mismatched double-stranded DNA + H2O -> 5-fluorouracil + double-stranded DNA with abasic site (paired with guanine); Homo sapiens [Hardeland 2003]
- 5-fluorouracil-mismatched double-stranded DNA + H2O -> 5-fluorouracil + double-stranded DNA with abasic site (removes 5-fluorouracil from G/5-fluorouracil and A/5-fluorouracil mismatches); Homo sapiens [Cortazar 2007]
- 5-fluorouracil-mismatched double-stranded DNA + H2O -> 5-fluorouracil + double-stranded DNA with abasic site (the activity for G/5-fluorouracil, G/5-chlorouracil, and G/5-bromouracil, with any 5'-flanking pair, meets and in most cases significantly exceeds the CpG/T activity. Human TDG activity is reduced 102.3104.3fold for A/X relative to G/X pairs and reduced further for A/X pairs with a 5' pair other than C/G. The effect of altering the 5' pair and/or the opposing base (G/X versus A/X) is greater for substrates that are larger (bromodeoxyuridine, dT) or have a more stable N-glycosidic bond (such as dT). The largest CpG context effects are observed for the excision of thymine); Homo sapiens [Morgan 2007]
- 5-formylcytosine mismatched double-stranded DNA + H2O -> 5-formylcytosine + double-stranded DNA with abasic site; Homo sapiens [Pidugu 2016]
- 5-formylcytosine-mismatched double-stranded DNA + H2O -> 5-formylcytosine + double-stranded DNA with abasic site; Homo sapiens [Naydenova 2019]
- 5-hydroxcytosine-mismatched double-stranded DNA + H2O -> 5-hydroxycytosine + double-stranded DNA with abasic site (hTDG readily excises cytosine analogues with improved leaving ability, including 5-fluorocytosine, 5-bromocytosine, and 5-hydroxycytosine, indicating that cytosine has access to the active site. hTDG specificity depends on N-glycosidic bond stability, and the discrimination against cytosine is due largely to its very poor leaving ability rather than its exclusion from the active site); Homo sapiens [Bennett 2006]
- 5-hydroxymethyluracil-mismatched double-stranded DNA + H2O -> 5-hydroxymethyluracil + double-stranded DNA with abasic site; Homo sapiens [Malik 2015]
- 5-hydroxymethyluracil-mismatched double-stranded DNA + H2O -> 5-hydroxymethyluracil + double-stranded DNA with abasic site (paired with guanine); Homo sapiens [Hardeland 2003]
- 5-hydroxymethyluracil-mismatched double-stranded DNA + H2O -> 5-hydroxymethyluracil + double-stranded DNA with abasic site (removes 5-hydroxymethyluracil from G/5-hydroxymethyluracil mismatches); Homo sapiens [Cortazar 2007]
- 5-hydroxyuracil-mismatched double-stranded DNA + H2O -> 5-hydroxyuracil + double-stranded DNA with abasic site (removes 5-hydroxyuracil from G/5-hydroxyuracil mismatches); Homo sapiens [Cortazar 2007]
- 5-methylcytosine-mismatched double-stranded DNA + H2O -> 5-methylcytosine + double-stranded DNA with abasic site; Drosophila melanogaster [Hardeland 2003]
- 5-methylcytosine-mismatched double-stranded DNA + H2O -> 5-methylcytosine + double-stranded DNA with abasic site (paired with guanine); Homo sapiens [Hardeland 2003]
- 8-(hydroxymethyl)-3,N4-ethenocytosine-mismatched double-stranded DNA + H2O TDG is able to excise the 8-(hydroxymethyl)-3,N4-ethenocytosine from DNA. TDG activity displays a marked preference of guanine opposite to 8-(hydroxymethyl)-3,N4-ethenocytosine over any other bases. TDG does not show any detectable activity toward 3,N4-ethanocytosine when placed in various neighboring sequences, including the 5'-CpG site; products: 8-(hydroxymethyl)-3,N4-ethenocytosine + double-stranded DNA with abasic site; Homo sapiens [Hang 2007]
- cytosine-mismatched double-stranded DNA + H2O -> cytosine + double-stranded DNA with abasic site (paired with guanine); Homo sapiens [Hardeland 2003]
- thymine glycol -mismatched double-stranded DNA + H2O -> thymine glycol + double-stranded DNA with abasic site (thymine glycol from G/thymine glycol mismatches); Homo sapiens [Cortazar 2007]
- thymine-guanine mismatched double-stranded DNA + H2O -> thymine + double-stranded DNA with abasic site (thiol-modified hairpin probe DNA with 5' overhangs and one mismatched base pair of guanine:thymine in the stem part); Homo sapiens [Bai 2019]

References:
[Kim 2008] Kim, E.-J.; Um, S.-J. Thymine-DNA glycosylase interacts with and functions as a coactivator of p53 family proteins (2008), Biochem. Biophys. Res. Commun., 377, 838-842.
[Sibghat-Ullah; Gallinari 1996] Sibghat-Ullah; Gallinari, P.; Xu, Y.Z.; Goodman, M.F.; Bloom, L.B.; Jiricny, J.; Day, R.S. 3rd. Base analog and neighboring base effects on substrate specificity of recombinant human G:T mismatch-specific thymine DNA-glycosylase (1996), Biochemistry, 35, 12926-12932.
[Neddermann 1996] Neddermann, P.; Gallinari, P.; Lettieri, T.; Schmid, D.; Truong, O.; Hsuan, J.J.; Wiebauer, K.; Jiricny, J. Cloning and expression of human G/T mismatch-specific thymine-DNA glycosylase (1996), Biol. Chem., 271, 12767-12774.
[Hang 2007] Hang, B.; Guliaev, A.B. Substrate specificity of human thymine-DNA glycosylase on exocyclic cytosine adducts (2007), Chem. Biol. Interact., 165, 230-238.
[Cortazar 2007] Cortazar, D.; Kunz, C.; Saito, Y.; Steinacher, R.; Schär, P. The enigmatic thymine DNA glycosylase (2007), DNA Repair, 6, 489-504.
[Bennett 2006] Bennett, M.T.; Rodgers, M.T.; Hebert, A.S.; Ruslander, L.E.; Eisele, L.; Drohat, A.C. Specificity of human thymine DNA glycosylase depends on N-glycosidic bond stability (2006), J. Am. Chem. Soc., 128, 12510-12519.
[Neddermann 1993] Neddermann, P.; Jiricny, J. The purification of a mismatch-specific thymine-DNA glycosylase from HeLa cells (1993), J. Biol. Chem., 268, 21218-21224.
[Waters 1998] Waters, T.R. Swann, P.F.: Kinetics of the action of thymine DNA glycosylase (1998), J. Biol. Chem., 273, 20007-20014.
[Abu 2003] Abu, M.; Waters, T.R. The main role of human thymine-DNA glycosylase is removal of thymine produced by deamination of 5-methylcytosine and not removal of ethenocytosine (2003), J. Biol. Chem., 278, 8739-8744.
[Morgan 2007] Morgan, M.T.; Bennett, M.T.; Drohat, A.C. Excision of 5-halogenated uracils by human thymine DNA glycosylase. Robust activity for DNA contexts other than CpG (2007), J. Biol. Chem., 282, 27578-27586.
[Zhou 2008] Zhou, J.; Blue, E.K.; Hu, G.; Herring, B.P. Thymine DNA glycosylase represses myocardin-induced smooth muscle cell differentiation by competing with serum response factor for myocardin binding. (2008), J. Biol. Chem., 283, 35383-35392.
[Baba 2006] Baba, D.; Maita, N.; Jee, J.G.; Uchimura, Y.; Saitoh, H.; Sugasawa, K.; Hanaoka, F.; Tochio, H.; Hiroaki, H.; Shirakawa, M. Crystal structure of SUMO-3-modified thymine-DNA glycosylase (2006), J. Mol. Biol., 359, 137-147.
[Mohan 2007] Mohan, R.D.; Rao, A.; Gagliardi, J.; Tini, M. SUMO-1-dependent allosteric regulation of thymine DNA glycosylase alters subnuclear localization and CBP/p300 recruitment (2007), Mol. Cell. Biol., 27, 229-243.
[Waters 2000] Waters, T.R.; Swann, P.F. Thymine-DNA glycosylase and G to A transition mutations at CpG sites (2000), Mutat. Res., 462, 137-147.
[Baba 2005] Baba, D.; Maita, N.; Jee, J.G.; Uchimura, Y.; Saitoh, H.; Sugasawa, K.; Hanaoka. F.; Tochio, H.; Hiroaki, H.; Shirakawa, M. Crystal structure of thymine DNA glycosylase conjugated to SUMO-1. (2005), Nature, 435, 979-982.
[Hardeland 2003] Hardeland, U.; Bentele, M.; Jiricny, J.; Schaer, P. The versatile thymine DNA-glycosylase: a comparative characterization of the human, Drosophila and fission yeast orthologs (2003), Nucleic Acids Res., 31, 2261-2271.
[Yoon 2003] Yoon, J.H.; Iwai, S.; O'Connor, T.R.; Pfeifer, G.P. Human thymine DNA glycosylase (TDG) and methyl-CpG-binding protein 4 (MBD4) excise thymine glycol (Tg) from a Tg:G mispair (2003), Nucleic Acids Res., 31, 5399-5404.
[Li 2007] Li, Y.Q.; Zhou, P.Z.; Zheng, X.D. Walsh, C.P.; Xu, G.L.: Association of Dnmt3a and thymine DNA glycosylase links DNA methylation with base-excision repair (2007), Nucleic Acids Res., 35, 390-400.
[Niederreither 1998] Niederreither, K.; Harbers, M.; Chambon, P.; Dolle, P. Expression of T:G mismatch-specific thymidine-DNA glycosylase and DNA methyl transferase genes during development and tumorigenesis (1998), Oncogene, 17, 1577-1585.
[Kunz 2009] Kunz, C.; Focke, F.; Saito, Y.; Schuermann, D.; Lettieri, T.; Selfridge, J.; Schär, P. Base excision by thymine DNA glycosylase mediates DNA-directed cytotoxicity of 5-fluorouracil (2009), PLoS Biol., 7, e91.
[Maiti 2008] Maiti, A.; Morgan, M.T.; Pozharski, E.; Drohat, A.C. Crystal structure of human thymine DNA glycosylase bound to DNA elucidates sequence-specific mismatch recognition (2008), Proc. Natl. Acad. Sci. USA, 105, 8890-8895.
[Neddermann 1994] Neddermann, P.; Jiricny, J. Efficient removal of uracil from GNU mispairs by the mismatch-specific thymine DNA glycosylase from HeLa cells (1994), Proc. Natl. Acad. Sci. USA, 91, 1642-1646.
[Saparbaev 1998] Saparbaev, M.; Laval, J. 3,N4-ethenocytosine, a highly mutagenic adduct, is a primary substrate for Escherichia coli double-stranded uracil-DNA glycosylase and human mismatch-specific thymine-DNA glycosylase (1998), Proc. Natl. Acad. Sci. USA, 95, 8508-8513.
[Li 2010] Li, S.; Huang, Q.; Wang, L.; Lan, Y.; Zhang, X.; Yang, B.; Du, P.; Hua, Z. A convenient spectrometric assay system for intracellular quantitative measurement of DNA glycosylase activity (2010), Acta Biochim. Biophys. Sin. (Shanghai), 42, 381-387.
[Aziz 2009] Aziz, M.A.; Schupp, J.E.; Kinsella, T.J. Modulation of the activity of methyl binding domain protein 4 (MBD4/MED1) while processing iododeoxyuridine generated DNA mispairs (2009), Cancer Biol. Ther., 8, 1156-1163.
[Maiti 2009] Maiti, A.; Morgan, M.T.; Drohat, A.C. Role of two strictly conserved residues in nucleotide flipping and N-glycosylic bond cleavage by human thymine DNA glycosylase (2009), J. Biol. Chem., 284, 36680-36688.
[Mohan 2010] Mohan, R.D.; Litchfield, D.W.; Torchia, J.; Tini, M. Opposing regulatory roles of phosphorylation and acetylation in DNA mispair processing by thymine DNA glycosylase (2010), Nucleic Acids Res., 38, 1135-1148.
[Visnes 2009] Visnes, T.; Doseth, B.; Pettersen, H.; Hagen, L.; Sousa, M.; Akbari, M.; Otterlei, M.; Kavli, B.; Slupphaug, G.; Krokan, H. Uracil in DNA and its processing by different DNA glycosylases (2009), Philos. Trans. R. Soc. Lond. B Biol. Sci., 364, 563-568.
[Liu 2010] Liu, X.P.; Li, C.P.; Hou, J.L.; Liu, Y.F.; Liang, R.B.; Liu, J.H. Expression and characterization of thymine-DNA glycosylase from Aeropyrum pernix (2010), Protein Expr. Purif., 70, 1-6.
[Yang 2000] Yang, H.; Fitz-Gibbon, S.; Marcotte, E.M.; Tai, J.H.; Hyman, E.C.; Miller, J.H. Characterization of a thermostable DNA glycosylase specific for U/G and T/G mismatches from the hyperthermophilic archaeon Pyrobaculum aerophilum (2000), J. Bacteriol., 182, 1272-1279.
[da Costa 2012] da Costa, N.M.; Hautefeuille, A.; Cros, M.P.; Melendez, M.E.; Waters, T.; Swann, P.; Hainaut, P.; Pinto, L.F. Transcriptional regulation of thymine DNA glycosylase (TDG) by the tumor suppressor protein p53 (2012), Cell Cycle, 11, 4570-4578.
[Chen 2013] Chen, C.; Zhou, D.; Tang, H.; Liang, M.; Jiang, J. A sensitive, homogeneous fluorescence assay for detection of thymine DNA glycosylase activity based on exonuclease-mediated amplification (2013), Chem. Commun. (Camb. ), 49, 5874-5876.
[Hashimoto 2013] Hashimoto, H.; Zhang, X.; Cheng, X. Activity and crystal structure of human thymine DNA glycosylase mutant N140A with 5-carboxylcytosine DNA at low pH (2013), DNA Repair, 12, 535-540.
[Goto 2014] Goto, M.; Shinmura, K.; Matsushima, Y.; Ishino, K.; Yamada, H.; Totsuka, Y.; Matsuda, T.; Nakagama, H.; Sugimura, H. Human DNA glycosylase enzyme TDG repairs thymine mispaired with exocyclic etheno-DNA adducts (2014), Free Radic. Biol. Med., 76, 136-146.
[Xu 2014] Xu, X.; Yu, T.; Shi, J.; Chen, X.; Zhang, W.; Lin, T.; Liu, Z.; Wang, Y.; Zeng, Z.; Wang, C.; Li, M.; Liu, C. Thymine DNA glycosylase is a positive regulator of Wnt signaling in colorectal cancer (2014), J. Biol. Chem., 289, 8881-8890.
[Ma 2015] Ma, J.Y.; Zhao, K.; OuYang, Y.C.; Wang, Z.B.; Luo, Y.B.; Hou, Y.; Schatten, H.; Shen, W.; Sun, Q.Y. Exogenous thymine DNA glycosylase regulates epigenetic modifications and meiotic cell cycle progression of mouse oocytes (2015), Mol. Hum. Reprod., 21, 186-194.
[Zhang 2012] Zhang, L.; Lu, X.; Lu, J.; Liang, H.; Dai, Q.; Xu, G.L.; Luo, C.; Jiang, H.; He, C. Thymine DNA glycosylase specifically recognizes 5-carboxylcytosine-modified DNA (2012), Nat. Chem. Biol., 8, 328-330.
[Hashimoto 2012] Hashimoto, H.; Hong, S.; Bhagwat, A.S.; Zhang, X.; Cheng, X. Excision of 5-hydroxymethyluracil and 5-carboxylcytosine by the thymine DNA glycosylase domain: its structural basis and implications for active DNA demethylation (2012), Nucleic Acids Res., 40, 10203-10214.
[van de Klundert 2012] van de Klundert, M.A.; van Hemert, F.J.; Zaaijer, H.L.; Kootstra, N.A. The hepatitis B virus X protein inhibits thymine DNA glycosylase initiated base excision repair (2012), PLoS ONE, 7, e48940.
[Bai 2019] Bai, W.; Wei, Y.; Zhang, Y.; Bao, L.; Li, Y. Label-free and amplified electrogenerated chemiluminescence biosensing for the detection of thymine DNA glycosylase activity using DNA-functionalized gold nanoparticles triggered hybridization chain reaction (2019), Anal. Chim. Acta, 1061, 101-109 .
[Pidugu 2016] Pidugu, L.S.; Flowers, J.W.; Coey, C.T.; Pozharski, E.; Greenberg, M.M.; Drohat, A.C. Structural basis for excision of 5-formylcytosine by thymine DNA glycosylase (2016), Biochemistry, 55, 6205-6208 .
[Henry 2016] Henry, R.A.; Mancuso, P.; Kuo, Y.M.; Tricarico, R.; Tini, M.; Cole, P.A.; Bellacosa, A.; Andrews, A.J. Interaction with the DNA repair protein thymine DNA glycosylase regulates histone acetylation by p300 (2016), Biochemistry, 55, 6766-6775 .
[Kanaan 2018] Kanaan, N.; Imhof, P. Interactions of the DNA repair enzyme human thymine DNA glycosylase with cognate and noncognate DNA (2018), Biochemistry, 57, 5654-5665 .
[Wang 2017] Wang, L.J.; Wang, Z.Y.; Zhang, Q.; Tang, B.; Zhang, C.Y. Cyclic enzymatic repairing-mediated dual-signal amplification for real-time monitoring of thymine DNA glycosylase (2017), Chem. Commun. (Camb.), 53, 3878-3881 .
[Kanaan 2015] Kanaan, N.; Crehuet, R.; Imhof, P. Mechanism of the glycosidic bond cleavage of mismatched thymine in human thymine DNA glycosylase revealed by classical molecular dynamics and quantum mechanical/molecular mechanical calculations (2015), J. Phys. Chem. B, 119, 12365-12380 .
[Naydenova 2019] Naydenova, E.; Dietschreit, J.C.B.; Ochsenfeld, C. Reaction mechanism for the N-glycosidic bond cleavage of 5-formylcytosine by thymine DNA glycosylase (2019), J. Phys. Chem. B, 123, 4173-4179 .
[Malik 2015] Malik, S.S.; Coey, C.T.; Varney, K.M.; Pozharski, E.; Drohat, A.C. Thymine DNA glycosylase exhibits negligible affinity for nucleobases that it removes from DNA (2015), Nucleic Acids Res., 43, 9541-9552 .
[Coey 2016] Coey, C.T.; Malik, S.S.; Pidugu, L.S.; Varney, K.M.; Pozharski, E.; Drohat, A.C. Structural basis of damage recognition by thymine DNA glycosylase Key roles for N-terminal residues (2016), Nucleic Acids Res., 44, 10248-10258 .
[Coey 2018] Coey, C.T.; Drohat, A.C. Defining the impact of sumoylation on substrate binding and catalysis by thymine DNA glycosylase (2018), Nucleic Acids Res., 46, 5159-5170 .
[Mancuso 2019] Mancuso, P.; Tricarico, R.; Bhattacharjee, V.; Cosentino, L.; Kadariya, Y.; Jelinek, J.; Nicolas, E.; Einarson, M.; Beeharry, N.; Devarajan, K.; Katz, R.A.; Dorjsuren, D.G.; Sun, H.; Simeonov, A.; Giordano, A.; Testa, J.R.; Davidson, G.; Davidson, I.; Larue, L.; Sobol, R.W.; Yen, T.J.; Bellacosa, A. Thymine DNA glycosylase as a novel target for melanoma (2019), Oncogene, 38, 3710-3728 .